Organism: Homo sapiens
Source: Lambert2018, tfcat annot

Members (3):
MXD1, RFX1, THRA

Category: Co-activation;DNA Binding;DNA-Binding: sequence-specific;TF Gene